UNC79: pathway-derived functional interactions
Reactome functional interaction network. Organism: Homo sapiens.

- UNC79 is functionally linked, without direction, to [same complex] NALCN, UNC80.